Operon: sokC
Organism: Escherichia coli K-12 MG1655
Source: RegulonDB 14.5
Location: 16952-17010, forward strand
Promoter sequences: the transcription start is the capital letter

Genes in order:
1. sokC (b4413): small regulatory RNA antitoxin SokC

Transcription units:
- sokC, from promoter sokCp (sigma70), start 0 from sokC, sequence atgctgcttcattgctctcttctccttgaccttacggtcagtaagaggcactctacatgtGttcagcatataggaggcctc. Strong evidence, PMID 15718303.
